Pathway figure: Mechanisms involved in gut microbiota-host communication
Paper: Implication of Gut Microbiota in Cardiovascular Diseases. Wenyi Zhou, et al. Oxid Med Cell Longev. 2020;2020:5394096. PMC7533754, F1
Text mining of the figure suggests these Homo sapiens genes: CD28, FOXP3, NLRP3

Caption: Mechanisms involved in gut microbiota-host communication. Short-chain fatty acids (SCFAs), mainly propionate, acetate, and butyrate, stimulate Fox3+ Tregs and macrophages via GPR43 activation and HDAC inhibition. Fox3+ Tregs subsequently produce the anti-inflammatory cytokine IL-10, while proinflammatory cytokines such as IL-6 and IL-12 are secreted by macrophages. Moreover, Th17 cells and effector memory T cells were downregulated by SCFAs. By suppressing PPARγ, SCFAs promote lipid oxidation. Although insulin production was enhanced by SCFAs, glycogenolysis and gluconeogenesis were both observed to occur even with SCFA treatment. L-carnitine and choline consumption contribute to the release of trimethylamine (TMA), which is then converted by FMO into trimethylamine N-oxide (TMAO). Both SCFAs and TMAO activate the NLRP3 inflammasome, leading to IL-18 and IL-1β release. Through the MAPK/NF-κB signalling pathway, TMAO increases the levels of COX2, IL-6, and ICAM1. Secondary bile acids such as deoxycholic acid (DCA), lithocholic acid (LCA), and ursodeoxycholic acid (UDCA) are produced in the intestine by gut microbiota and then participate in inflammatory modulation and blood sugar regulation.
